A KEGG ortholog group

Pathways:
MAPK signaling pathway - plant (map04016)

Functional classification:
KEGG Orthology (KO) > Brite Hierarchies > Protein families: metabolism > Protein kinases
Enzymes > 2. Transferases > 2.7  Transferring phosphorus-containing groups > 2.7.12  Dual-specificity kinases (those acting on Ser/Thr and Tyr residues) > 2.7.12.2  mitogen-activated protein kinase kinase
Protein kinases > Serine/threonine kinases: STE group > STE7 family

This ortholog is mitogen-activated protein kinase kinase 2.
KEGG ortholog K20603
Symbol: MKK2
EC: 2.7.12.2

Genes in model organisms:
Arabidopsis thaliana (thale cress): MKK2
Oryza sativa japonica (Japanese rice): 4340126

Cross-references:
GO: 0004708

References:
Ichimura K et al. Isolation of ATMEKK1 (a MAP kinase kinase kinase)-interacting proteins and analysis of a MAP kinase cascade in Arabidopsis. Biochem Biophys Res Commun 253:532-43 (1998) PMID:9878570
Teige M et al. The MKK2 pathway mediates cold and salt stress signaling in Arabidopsis. Mol Cell 15:141-52 (2004) doi:10.1016/j.molcel.2004.06.023
